MNXR179542: RXN-8669

Reaction: L-methionine S-oxide + H(+) + Thioredoxin = Ox-Thioredoxin + L-methionine + H2O
Mass and charge balanced.
Compounds:
- L-methionine S-oxide (MNXM1364200; chebi:17016), C5H11NO3S, charge 0, SMILES CS(=O)CC[C@H](N)C(=O)O
- H(+) (MNXM1; mnx:PROTON), H, charge 1, SMILES [H+]
- Thioredoxin (MNXM741334; keggC:C00342), C10H14N4O4S2*4, charge 0, SMILES [*]N[C@@H](CS)C(=O)N[C@@H]([*])C(=O)N[C@@H]([*])C(=O)N[C@@H](CS)C([*])=O
- Ox-Thioredoxin (MNXM729080; seedM:cpd27735), C10H13N4O4S2*4, charge 1, SMILES [*][NH2+]C1CSSCC(C([*])=O)NC(=O)C([*])NC(=O)C([*])NC1=O
- L-methionine (MNXM738804; chebi:57844), C5H11NO2S, charge 0, SMILES CSCC[C@H]([NH3+])C(=O)[O-]
- H2O (WATER; mnx:WATER), H2O, charge 0, SMILES [H]O[H]

The same reaction in each source database:
- ModelSEED rxn30967 (RXN-8669; reac_1118): H2O + L-Methionine + Ox-Thioredoxin = trdrd + L-Methionine Sulfoxide
